DLGAP5
Type: protein
Organism: Homo sapiens
Identifier: Q15398
Protein name: DLG-associated protein 5

Curated causal relations that act on it:
AURKA (Aurora kinase A) stabilizes DLGAP5 by phosphorylation at Ser830 (QEHARHIsFGGNLIT), Ser627 (VKLFSGLsVSSEGPS), Ser725 (CLSSERMsLPLLAGG), Ser757 (EGMELNSsITSQDVL).
  Evidence (PMID 15987997; Homo sapiens, HEK-293 cell): Phosphorylation and stabilization of HURP by Aurora-A. Four phosphorylated residues were identified, namely, HURP-S627, -S725, -S757, and -S830, with 65% amino acid sequence coverage. we propose here that Aurora-A may phosphorylate HURP and this probably attenuates the negative impact of cdk1 phosphorylation and by inhibiting subsequent proteasome activity and this will generate a longer HURP half-life.

FBXO7 (F-box only protein 7) destabilizes DLGAP5 by binding.
  Evidence (PMID 15145941; Homo sapiens, HEK-293 cell): We show here that Fbx7, an F-box protein without WD repeats and leucine-rich repeats, is required for the proteasome-mediated proteolysis of the hepatoma up-regulated protein (HURP).Thus, Fbx7 is a functional adaptor of the SCF complex with a proline-rich region as the substrate-binding module. Depletion of Fbx7 by small interfering RNA leads to depression of HURP ubiquitination and accumulation of HURP abundance. In the SCFFbx7 complex, Fbx7 recruits HURP through its C-terminal proline-rich region in a Cdk1-cyclin B-phosphorylation dependent manner.

SCF-FBW7 (complex: SKP1, CUL1, FBXW7) destabilizes DLGAP5 by ubiquitination.
  Evidence (PMID 15145941; Homo sapiens, HEK-293 cell): We show here that Fbx7, an F-box protein without WD repeats and leucine-rich repeats, is required for the proteasome-mediated proteolysis of the hepatoma up-regulated protein (HURP).Thus, Fbx7 is a functional adaptor of the SCF complex with a proline-rich region as the substrate-binding module. Depletion of Fbx7 by small interfering RNA leads to depression of HURP ubiquitination and accumulation of HURP abundance. In the SCFFbx7 complex, Fbx7 recruits HURP through its C-terminal proline-rich region in a Cdk1-cyclin B-phosphorylation dependent manner.